Theophylline
Danio rerio, Comparative Toxicogenomics Database, MeSH D013806

Theophylline results in increased expression of mRNA:
- hsp70.3, mmp13a.1 (PMID 22982570)

Theophylline results in decreased expression of mRNA:
- gstp1.2 (PMID 22982570)
